Regulog: PdxQ - Streptomycetaceae
Species: Streptomycetaceae
Database: RegPrecise 3
Biological process: Pyridoxine/pyridoxal homeostasis; Metabolite transport
Effector: Pyridoxal-5-phosphate
Regulator family: GntR/MocR
Regulator type: Transcription factor
Genomes: Streptomyces coelicolor A3(2) (2 genes); Streptomyces avermitilis MA-4680 (2 genes); Streptomyces griseus subsp. griseus NBRC 13350 (2 genes); Streptomyces scabiei 87.22 (2 genes)
Most common sites: AGCGCTACTCT-(15)-AGCGTAGCAGC, GCTGCTACGCT-(15)-AGAGTAGCGCT, AGCGCTATCCT-(15)-AGCGTAGCAGC, GCTGCTACGCT-(15)-AGGATAGCGCT, GCTGCTACGCT-(15)-ACAATAGCGCT, AGCGCTATTGT-(15)-AGCGTAGCAGC

Regulated gene orthologs, most conserved first:
- pdxQ (Transcriptional regulator, GntR/MocR family): 4 of 4 genomes (SCO1587, SAV_6752, SGR_5946, SCAB_74111)
- PF00892 (Permease of the drug/metabolite transporter (DMT) superfamily): 4 of 4 genomes (SCO1588, SAV_6751, SGR_5945, SCAB_74101)
